One subsystem of Pseudomonas aeruginosa PA14 (BioModels MODEL2205090001), a genome-scale metabolic model of Pseudomonas aeruginosa UCBPP-PA14: 1 reaction and 1 gene.
The model assigns no subsystems; reactions are grouped by the KEGG pathway of their KEGG reaction, so a group may be only a fragment of its pathway.

- Penam + H2O -> Penicilloic acid + H+ in the cytosol. Penicillin hydrolase (EC 3.5.2.6), encoded by PA14_10790.

Subsystem: Penicillin and cephalosporin biosynthesis